Compound: (-)-Kolavenyl diphosphate
KEGG compound C21735
Also called: (2E)-5-[(1R,2S,4aS,8aS)-1,2,4a,5-Tetramethyl-1,2,3,4,4a,7,8,8a-octahydronaphthalen-1-yl]-3-methylpent-2-en-1-yl diposphate

Reactions:
  Geranylgeranyl diphosphate <=> (-)-Kolavenyl diphosphate (R11869, EC 5.5.1.28)

Pathways:
  Diterpenoid biosynthesis (map00904)
  Biosynthesis of secondary metabolites (map01110)
